MNXR194149: reaction in the MetaNetX namespace

Reaction: holo-[aryl-carrier protein] + petrobactin = 3,4-dihydroxybenzoyl-[aryl-carrier protein] + N(1)-(3,4-dihydroxybenzoyl)-N(8),N'(8)-citryl-bis(spermidine)
Not balanced or not checked.

The same reaction in each source database:
- Rhea 63820: N(1)-(3,4-dihydroxybenzoyl)-N(8),N'(8)-citryl-bis(spermidine) + 3,4-dihydroxybenzoyl-[aryl-carrier protein] = petrobactin + holo-[aryl-carrier protein] + H(+)
